MNXR112705: syringate:tetrahydrofolate N-methyltransferase

Reaction: (6S)-5,6,7,8-tetrahydrofolate + syringate = (6S)-5-methyl-5,6,7,8-tetrahydrofolate + 3-O-methylgallate
Mass and charge balanced.
Compounds:
- (6S)-5,6,7,8-tetrahydrofolate (MNXM1103936; chebi:57453), C19H21N7O6, charge -2, SMILES NC1=NC2=C(N[C@@H](CNC3=CC=C(C(=O)N[C@@H](CCC(=O)[O-])C(=O)[O-])C=C3)CN2)C(=O)N1
- syringate (MNXM12975; chebi:132111), C9H9O5, charge -1, SMILES COC1=CC(C(=O)[O-])=CC(OC)=C1O
- (6S)-5-methyl-5,6,7,8-tetrahydrofolate (MNXM1363963; chebi:18608), C20H23N7O6, charge -2, SMILES CN1C2=C(N=C(N)NC2=O)NC[C@@H]1CNC1=CC=C(C(=O)N[C@@H](CCC(=O)[O-])C(=O)[O-])C=C1
- 3-O-methylgallate (MNXM2329; chebi:19950), C8H7O5, charge -1, SMILES COC1=CC(C(=O)[O-])=CC(O)=C1O
EC numbers: 2.1.1.-

The same reaction in each source database:
- KEGG R09270 (syringate:tetrahydrofolate N-methyltransferase): Syringic acid + Tetrahydrofolate <=> 3-O-Methylgallate + 5-Methyltetrahydrofolate
- Rhea 59840: syringate + (6S)-5,6,7,8-tetrahydrofolate = 3-O-methylgallate + (6S)-5-methyl-5,6,7,8-tetrahydrofolate
- ModelSEED rxn16130 (syringate:tetrahydrofolate N-methyltransferase; R09270): Tetrahydrofolate + Syringic acid = 5-Methyltetrahydrofolate + 3-O-Methylgallate
